Organism: Salmonella arizonae (strain ATCC BAA-731 / CDC346-86 / RSK2980)

Sub-pathway: L-isoleucine from 2-oxobutanoate
Step 2 of 4: Ketol-acid reductoisomerase (NADP(+)), gene ilvC (SARI_03745), UniProt A9MJN4, EC 1.1.1.86
  (2R)-2,3-dihydroxy-3-methylbutanoate + NADP(+) = (2S)-2-acetolactate + NADPH + H(+) [RHEA:22068]
  (2R,3R)-2,3-dihydroxy-3-methylpentanoate + NADP(+) = (S)-2-ethyl-2-hydroxy-3-oxobutanoate + NADPH + H(+) [RHEA:13493]
  Cofactors: Mg(2+)
  Evidence for the pathway: by sequence model

Pathway: L-isoleucine biosynthesis (amino-acid biosynthesis) in Salmonella arizonae (strain ATCC BAA-731 / CDC346-86 / RSK2980).
